factor 420 biosynthesis (BRENDA pathway; reactions matched in BKMS-react)

- 2-phospho-L-lactate guanylyltransferase (EC 2.7.7.68): (2S)-2-phospholactate + GTP = (2S)-lactyl-2-diphospho-5'-guanosine + diphosphate
   note: natural substrates
   ids: KEGG R09397; MetaCyc RXN-21088; SABIO-RK 13214; BRENDA BR49188
- 7,8-didemethyl-8-hydroxy-5-deazariboflavin synthase (EC 4.3.1.32): 5-amino-5-(4-hydroxybenzyl)-6-(D-ribitylimino)-5,6-dihydrouracil + S-adenosyl-L-methionine = 7,8-didemethyl-8-hydroxy-5-deazariboflavin + NH3 + L-methionine + 5'-deoxyadenosine
   note: natural substrates
   ids: MetaCyc RXN-19230; BRENDA BR52491
- coenzyme F420-0:L-glutamate ligase (EC 6.3.2.31): GTP + coenzyme F420-0 + L-glutamate = GDP + phosphate + coenzyme F420-1
   note: natural substrates
   ids: KEGG R09399; SABIO-RK 13473; BRENDA BR49210
- coenzyme gamma-F420-2:alpha-L-glutamate ligase (EC 6.3.2.32): ATP + coenzyme gamma-F420-2 + L-glutamate = ADP + phosphate + coenzyme alpha-F420-3
   note: natural substrates
   ids: KEGG R09401; SABIO-RK 13148; BRENDA BR49211
- coenzyme F420-1:gamma-L-glutamate ligase (EC 6.3.2.34): GTP + coenzyme F420-1 + L-glutamate = GDP + phosphate + coenzyme gamma-F420-2
   note: natural substrates
   ids: KEGG R09400; SABIO-RK 13474; BRENDA BR49214
- 2-phospho-L-lactate transferase (EC 2.7.8.28): (2S)-lactyl-2-diphospho-5'-guanosine + 7,8-didemethyl-8-hydroxy-5-deazariboflavin = GMP + coenzyme F420-0
   note: natural substrates
   ids: KEGG R09398; MetaCyc RXN-21089; SABIO-RK 13518; BRENDA BR49191,BR53128
Gene names in square brackets are Swiss-Prot proteins with that EC number.